Pathway figure: Possible effects of IL-6 signaling on energy intake and energy expenditure under non-obesogenic conditions
Paper: Interleukin-6: An Under-Appreciated Inducer of Thermogenic Adipocyte Differentiation. Ádám Radványi, et al. Int J Mol Sci. 2024 Mar;25(5). PMC10932467, F2
Text mining of the figure suggests these Homo sapiens genes: ATM, STAT3, UCP1

Caption: Possible effects of IL-6 signaling on energy intake and energy expenditure under non-obesogenic conditions. (a) Hypothalamic IL-6/STAT3 signaling may reduce energy intake and stimulate thermogenesis and lipolysis in adipocytes. The underlying mechanisms are still largely unexplored. (b) IL-6 is released from the skeletal muscle during exercise, which may increase lipolysis and thermogenesis in adipocytes. Tumor tissues may also secrete IL-6 into the blood stream, that can over-stimulate fat catabolism and cause excessive wasting of body fat and lead to cachexia. (c) It has been shown recently that IL-6/STAT3 signaling triggers the expression of genes required for mitochondrial biogenesis and thermogenesis in preadipocytes and adipocytes, and STAT3 is necessary for thermogenic fat development. Upstream stimulators of the locally produced IL-6 may be human milk alkylglycerols (AKGs). AKGs are metabolized by ATMs into platelet-activating factor (PAF), which is non-enzymatically converted into azelaoyl PAF (AzPAF) and stimulates IL-6 release from ATMs. AzPAF is a peroxisome proliferator-activated receptor gamma (PPARγ) ligand [21]. (d) Autocrine IL-6 signaling stimulates the transcription of mitobiogenesis and thermogenesis genes in adipocytes, especially during the early postnatal life. Upstream stimulators of IL-6 synthesis are mitochondria-derived RNA species (mtRNA), which increase IL-6 synthesis through the RIG-I/MDA5 (retinoic acid-inducible gene-1/RIG-I-like receptor dsRNA helicase) cytosolic RNA recognition pathway [31]
